ADNP: pathway-derived functional interactions
Reactome functional interaction network. Organism: Homo sapiens.

ADNP is acted on by [expression control] CTCF.